pyrrolomycin biosynthesis (MetaCyc pathway; reactions matched in BKMS-react)

1. ATP + L-proline = diphosphate + (L-prolyl)adenylate
   enzyme: L-proline-[L-prolyl-carrier protein] ligase (EC 6.2.1.53); no enzyme assigned
   note: natural substrates
   ids: MetaCyc RXN-19079; BRENDA BR52378
2. Pyrrole-2-carbonyl-[pcp] + 2 FADH2 + 2 Cl- + 2 Oxygen <=> 4,5-Dichloro-1H-pyrrole-2-carbonyl-[peptidyl-carrier protein] + 2 FAD + 4 H2O
   enzyme: 1H-pyrrole-2-carbonyl-[peptidyl-carrier protein] chlorinase (EC 1.14.19.56)
   note: This is a hypothetical reaction suggested in |CITS: [17158935]|.; natural substrates, protein
   ids: MetaCyc RXN-22088
3. L-prolyl-[peptidyl-carrier protein] + oxidized electron-transfer flavoprotein + H+ = 1H-pyrrole-2-carbonyl-[peptidyl-carrier protein] + reduced electron-transfer flavoprotein
   enzyme: L-prolyl-[peptidyl-carrier protein] dehydrogenase (EC 1.3.8.14)
   note: natural substrates, generic, protein
   ids: MetaCyc RXN-19070
4. S-adenosyl-L-methionine + pyrrolomycin G = pyrrolomycin H + S-adenosyl-L-homocysteine + H+
   enzyme:  (EC 2.1.1)
   note: natural substrates
   ids: MetaCyc RXN-22085
5. S-adenosyl-L-methionine + pyrrolomycin D = pyrrolomycin J + S-adenosyl-L-homocysteine + H+
   enzyme:  (EC 2.1.1)
   note: natural substrates
   ids: MetaCyc RXN-22093
6. 2-(4,5-dichloro-1H-pyrrole-2-carbonyl)phenol + chloride + FADH2 + dioxygen = pyrrolomycin C + FAD + H2O
   enzyme:  (EC 1.14.19)
   note: This is a hypothetical reaction suggested in |CITS: [17158935]|.; natural substrates
   ids: MetaCyc RXN-22086
7. pyrrolomycin C + chloride + FADH2 + dioxygen = pyrrolomycin D + FAD + H2O
   enzyme:  (EC 1.14.19)
   note: This is a hypothetical reaction suggested in |CITS: [17158935]|.; natural substrates
   ids: MetaCyc RXN-22092
8. pyrrolomycin H + reduced ferredoxin [iron-sulfur] cluster + dioxygen + H+ = dioxapyrrolomycin + oxidized ferredoxin [iron-sulfur] cluster + H2O
   enzyme:  (EC 1.14.15)
   note: natural substrates, generic, protein
   ids: MetaCyc RXN-22091
9. 4,5-dichloro-1H-pyrrole-2-carbonyl-[peptidyl-carrier protein] + malonyl-CoA + NADPH + H+ = 7-(4,5-dichloro-1H-pyrrol-2-yl)-3,5-dihydroxy-7-oxoheptanoyl-[PltL prolyl-carrier protein] + coenzyme A + CO2 + NADP+
   enzyme:  (EC 2.3.1)
   note: This is a hypothetical reaction suggested in |CITS: [17158935]|. It is a summary of several reactions catalyzed by a polyketide complex.; natural substrates, protein
   ids: MetaCyc RXN-22087
10. pyrrolomycin C + nitrite + H+ = pyrrolomycin G
   enzyme: no enzyme assigned
   note: natural substrates
   ids: MetaCyc RXN-22090
11. (L-prolyl)adenylate + holo-[L-prolyl-carrier protein] = L-prolyl-[peptidyl-carrier protein] + AMP + H+
   enzyme: no enzyme assigned
   note: natural substrates, protein
   ids: MetaCyc RXN-19084
12. 7-(4,5-dichloro-1H-pyrrol-2-yl)-3,5-dihydroxy-7-oxoheptanoyl-[PltL prolyl-carrier protein] = 2-(4,5-dichloro-1H-pyrrole-2-carbonyl)phenol + holo-[L-prolyl-carrier protein] + H2O
   enzyme:  (EC 3.1.2)
   note: natural substrates, protein
   ids: MetaCyc RXN-22089
13. pyrrolomycin G = pyrrolomycin B
   enzyme: no enzyme assigned
   note: natural substrates
   ids: MetaCyc RXN-22094
14. pyrrolomycin B = pyrrolomycin A + 4,6-dichloro-2-methylphenol
   enzyme: no enzyme assigned
   note: natural substrates
   ids: MetaCyc RXN-22095
Gene names in square brackets are Swiss-Prot proteins with that EC number.